Caption: Isoprene emission rate decreases with increasing ambient CO2 concentration (Ca), but photosynthesis increases with increasing Ca. Illustration of the hypothesis of how high ambient CO2 might inhibit plant isoprene emission. The immediate isoprene precursor dimethylallyl diphosphate (DMADP) is synthesized in chloroplasts via the MEP/DOXP pathway that starts with the condensation of pyruvate and GAP. GAP for DMADP synthesis comes directly from photosynthesis, but it is currently still unclear what is the chloroplastic source of pyruvate. It has been suggested that pyruvate can be synthesized directly in chloroplasts (; ), while others have postulated the necessary import of the pyruvate precursor PEP via a specific carrier into the chloroplasts (; ; ). It has further been suggested that the rate of PEP transport into chloroplasts is limited by cytosolic PEP concentration that is under the control of PEPC (; ; ). Under low Ca (A), a smaller fraction of cytosolic PEP is converted to oxalacetate (OAA), while the fraction increases under higher Ca (B), supposedly leading to a lower rate of PEP transport into the chloroplasts, curbing the rate of isoprene synthesis. If so, feeding the leaves with malate that is in equilibrium with OAA, but that also serves as an inhibitor of PEPC, or feeding with the specific PEPC inhibitor diethyl oxalacetate (DOA) should result in a greater PEP pool and, thus, abolish the effect of high CO2 concentration on isoprene emission.
Paper: Evidence That Isoprene Emission Is Not Limited by Cytosolic Metabolites. Exogenous Malate Does Not Invert the Reverse Sensitivity of Isoprene Emission to High [CO2]. Bahtijor Rasulov, et al. Plant Physiol. 2018 Feb;176(2):1573-1586. PMC5813527, F1
Pathway figure: Isoprene emission rate decreases with increasing ambient CO2 concentration (Ca), but photosynthesis increases with increasing Ca
